Pathway: lipopolysaccharide biosynthesis
Organism: Desulfatibacillum aliphaticivorans

Class: Bacterial outer membrane biogenesis

Member: 2-dehydro-3-deoxyphosphooctonate aldolase, gene kdsA (Dalk_1366), UniProt B8F9X0, EC 2.5.1.55
  D-arabinose 5-phosphate + phosphoenolpyruvate + H2O = 3-deoxy-alpha-D-manno-2-octulosonate-8-phosphate + phosphate [RHEA:14053]
  Location: Cytoplasm
  Evidence for the pathway: by sequence model
Member: 3-deoxy-manno-octulosonate cytidylyltransferase, gene kdsB (Dalk_0115), UniProt B8FKL0, EC 2.7.7.38
  3-deoxy-alpha-D-manno-oct-2-ulosonate + CTP = CMP-3-deoxy-beta-D-manno-octulosonate + diphosphate [RHEA:23448]
  Location: Cytoplasm
  Evidence for the pathway: by sequence model
